# Apelin (gene APLN, UniProt Q4TTN8, HMDBP12618); also called APJ endogenous ligand

Organism: Danio rerio
Specific function: Endogenous ligand for the apelin receptor (aplnra and/or aplnrb) (PubMed:17336905). Drives internalization of the apelin receptor (By similarity). Hormone involved in the regulation of cardiac precursor cell movements during gastrulation and heart morphogenesis (PubMed:17336905). Plays a role in early coronary blood vessels formation. Mediates myocardial contractility in an ERK1/2-dependent manner. May also have a role in the central control of body fluid homeostasis (By similarity).
Domains: Apelin (PF15360)

## Pathways
Apelin signaling pathway (map04371); Neuroactive ligand-receptor interaction (map04080)

## Associated metabolites
Apelin

## Gene Ontology
Biological process: cell migration involved in gastrulation; coronary vasculature development; drinking behavior; angioblast cell migration from lateral mesoderm to midline; cell migration involved in mesendoderm migration; determination of heart left/right asymmetry; determination of liver left/right asymmetry; mesodermal cell migration; lymph vessel development; response to hypoxia; heart development; angiogenesis; positive regulation of heart contraction; negative regulation of blood pressure
Cellular component: extracellular space
Molecular function: receptor ligand activity; hormone activity; apelin receptor binding

## References
PMID 23594743, PMID 24407481, PMID 26017639, PMID 17336905